LNX1
Organism: Homo sapiens

Complexes listed under this subunit:
LNX1 x2 [PDB; PDB:3b76]
Lnx1-Jam4 complex: LNX1, IGSF5 [Compleat; PMID 16832352]